stearic acid
Caenorhabditis elegans, Comparative Toxicogenomics Database, MeSH C031183

Effects on cell and tissue processes:
- [graphene oxide results in decreased fatty acid metabolic process] which results in decreased abundance of stearic acid (PMID 30218681)
